Peptidoglycan recycling in Bacillus cereus (strain ATCC 10987 / NRS 248)

Class: Cell wall biogenesis

Member: Anhydro-N-acetylmuramic acid kinase, gene anmK (BCE_2498), UniProt Q737Z7, EC 2.7.1.170
  1,6-anhydro-N-acetyl-beta-muramate + ATP + H2O = N-acetyl-D-muramate 6-phosphate + ADP + H(+) [RHEA:24952]
  Function: Catalyzes the specific phosphorylation of 1,6-anhydro-N-acetylmuramic acid (anhMurNAc) with the simultaneous cleavage of the 1,6-anhydro ring, generating MurNAc-6-P. Is required for the utilization of anhMurNAc either imported from the medium or derived from its own cell wall murein, and thus plays a role in cell wall recycling.
  Evidence for the pathway: by sequence model
